MAGUK 55 kDa erythrocyte membrane protein
KEGG ortholog K21880
Symbol: MPP1

Functional classification
KEGG Orthology (KO) > Brite Hierarchies > Protein families: signaling and cellular processes > Cilium and associated proteins
KEGG Orthology (KO) > Brite Hierarchies > Protein families: signaling and cellular processes > Domain-containing proteins not elsewhere classified
Cilium and associated proteins > Primary cilia and associated proteins > USH complex and associated proteins
Domain-containing proteins not elsewhere classified > PDZ domain-containing proteins > MAGUK family proteins

Genes in model organisms
Homo sapiens (human): MPP1
Mus musculus (house mouse): Mpp1
Danio rerio (zebrafish): mpp1

References
Ruff P et al. Molecular identification of a major palmitoylated erythrocyte membrane protein containing the src homology 3 motif. Proc Natl Acad Sci U S A 88:6595-9 (1991) PMID:1713685
